RENAL-HEPATIC-PANCREATIC DYSPLASIA
Organism: Homo sapiens
Source: DisGeNet, disease

Members (2):
NEK8, NPHP3